MNXR174319: isoprimeverose-producing oligoxyloglucan hydrolase

Reaction: 3 alpha-D-Xylp-(1->6)-D-Glcp + beta-D-glucose = XXXG xyloglucan oligosaccharide + 3 H2O
Mass and charge balanced.
Compounds:
- alpha-D-Xylp-(1->6)-D-Glcp (MNXM11924; chebi:147661), C11H20O10, charge 0, SMILES OC1O[C@H](CO[C@H]2OC[C@@H](O)[C@H](O)[C@H]2O)[C@@H](O)[C@H](O)[C@H]1O
- beta-D-glucose (MNXM1364060; chebi:15903), C6H12O6, charge 0, SMILES OC[C@H]1O[C@@H](O)[C@H](O)[C@@H](O)[C@@H]1O
- XXXG xyloglucan oligosaccharide (MNXM5333; metacycM:CPD-13375), C39H66O33, charge 0, SMILES OC[C@H]1OC(O)[C@H](O)[C@@H](O)[C@@H]1O[C@@H]1O[C@H](CO[C@H]2OC[C@@H](O)[C@H](O)[C@H]2O)[C@@H](O[C@@H]2O[C@H](CO[C@H]3OC[C@@H](O)[C@H](O)[C@H]3O)[C@@H](O[C@@H]3O[C@H](CO[C@H]4OC[C@@H](O)[C@H](O)[C@H]4O)[C@@H](O)[C@H](O)[C@H]3O)[C@H](O)[C@H]2O)[C@H](O)[C@H]1O
- H2O (WATER; mnx:WATER), H2O, charge 0, SMILES [H]O[H]
EC numbers: 3.2.1.120 (oligoxyloglucan beta-glycosidase)

The same reaction in each source database:
- ModelSEED rxn17905 (isoprimeverose-producing oligoxyloglucan hydrolase; 3.2.1.120-RXN.c; oligoxyloglucan beta-glycosidase; oligoxyloglucan hydrolase; oligoxyloglucan xyloglucohydrolase): 3 H2O + XXXG xyloglucan oligosaccharide = beta-D-Glucose + 3 Xyl-alpha(1,6)-Glc
